# Thbs3
Organism: Mus musculus
Protein name: Thrombospondin-3

Receptors in cell-cell communication lists:
1. Cd36 (Platelet glycoprotein 4): listed by CellChatDB v2, OmniPath ligrecextra; THBS signalling; ecm-receptor; KEGG: mmu04512; stimulation; PMID 1379600
2. Itga3+Itgb1: listed by CellChatDB v2, LIANA mouse consensus; THBS signalling; ecm-receptor; KEGG: mmu04512
3. Itgav+Itgb3: listed by CellChatDB v2, LIANA mouse consensus; THBS signalling; ecm-receptor; KEGG: mmu04512
4. Sdc1 (Syndecan-1): listed by CellChatDB v2, OmniPath ligrecextra; THBS signalling; ecm-receptor; KEGG: mmu04512; stimulation; PMID 1969657
5. Sdc4 (Syndecan-4): listed by CellChatDB v2, OmniPath ligrecextra; THBS signalling; ecm-receptor; KEGG: mmu04512; stimulation
6. A0A2R8W6P0: listed by OmniPath ligrecextra; stimulation
7. Cd47 (Leukocyte surface antigen CD47): listed by CellChatDB v2; THBS signalling; ecm-receptor; KEGG: mmu04512